beta-D-galactosyl-(1->4)-L-rhamnose phosphorylase
KEGG ortholog K15534
EC: 2.4.1.247

[Functional classification]
* KEGG Orthology (KO) > Not Included in Pathway or Brite > Unclassified: metabolism > Enzymes with EC numbers
* Enzymes > 2. Transferases > 2.4  Glycosyltransferases > 2.4.1  Hexosyltransferases > 2.4.1.247  beta-D-galactosyl-(1->4)-L-rhamnose phosphorylase

[References]
* Nakajima M et al. Characterization of three beta-galactoside phosphorylases from Clostridium phytofermentans: discovery of d-galactosyl-beta1->4-l-rhamnose phosphorylase. J Biol Chem 284:19220-7 (2009) doi:10.1074/jbc.M109.007666
